GPR87: pathway-derived functional interactions
Reactome functional interaction network. Organism: Homo sapiens.

- GPR87 is acted on by [expression control] NFKB1.